# Phosphatidate phosphatase LPIN3 (gene LPIN3, UniProt Q9BQK8, HMDBP11807, locus 20q12); also called Lipin-3, Lipin-3-like

Organism: Homo sapiens
EC: 3.1.3.4
Specific function: Regulates fatty acid metabolism. Magnesium-dependent phosphatidate phosphatase enzyme which catalyzes the conversion of phosphatidic acid to diacylglycerol during triglyceride, phosphatidylcholine and phosphatidylethanolamine biosynthesis (By similarity).

## Reactions
A 1,2-diacylglycerol 3-phosphate + Water = a 1,2-diacyl-sn-glycerol + Phosphate (experimental data)
Phosphatidate + Water = 1,2-Diacyl-sn-glycerol + Phosphate (experimental data; R02239)

## Pathways
Glycerolipid metabolism (map00561); Glycerophospholipid metabolism (map00564)

## Associated metabolites
Water; Phosphate; Diacylglycerol

## Gene Ontology
Biological process: phosphatidylethanolamine biosynthetic process; fatty acid metabolic process; phosphatidylcholine biosynthetic process
Cellular component: endoplasmic reticulum membrane; nucleus
Molecular function: phosphatidate phosphatase activity